A biochemical reaction

Equation:
Proclavaminic acid + Oxygen + 2-Oxoglutarate <=> Dihydroclavaminic acid + CO2 + Succinate + H2O

Compounds:
* H2O (C00001, H2O)
* Oxygen (C00007, O2)
* CO2 (C00011, CO2)
* 2-Oxoglutarate (C00026, C5H6O5)
* Succinate (C00042, C4H6O4)
* Proclavaminic acid (C06658, C8H14N2O4)
* Dihydroclavaminic acid (C06659, C8H12N2O4)

Pathways:
* Clavulanic acid biosynthesis (map00331)
* Metabolic pathways (map01100)
* Biosynthesis of secondary metabolites (map01110)

Modules:
* Clavaminate biosynthesis, arginine + glyceraldehyde-3P => clavaminate (M00674)

Name of this reaction: proclavaminate,2-oxoglutarate:oxygen oxidoreductase (cyclyzing)
KEGG reaction R05468

Enzymes:
* clavaminate synthase (EC 1.14.11.21)

Orthologs:
* clavaminate synthase (cs, K12675)

Comment:
* Reaction class
* RC01390  C06658_C06659

Cross-references:
* RHEA: 12776 19788

References:
* McGowan SJ et al. Bacterial production of carbapenems and clavams: evolution of beta-lactam antibiotic pathways. Trends Microbiol 6:203-8 (1998) PMID:9614345
